RHEA:29179: a menaquinol + 2 O2 = 2 superoxide + a menaquinone + 2 H(+)

Left side:
- a menaquinol: POLYMER:9539; formula C11H10O2(C5H8)n, charge (0)(0)n; polymer of CHEBI:18151
- 2 x O2 [dioxygen]: CHEBI:15379; formula O2, charge 0; SMILES O=O
Right side:
- 2 x superoxide: CHEBI:18421; formula O2, charge -1; SMILES [O][O-]
- 2 x H(+) [hydron]: CHEBI:15378; formula H, charge 1; SMILES [H+]
- a menaquinone: POLYMER:9537; formula C11H8O2(C5H8)n, charge (0)(0)n; polymer of CHEBI:16374
Status: approved, chemically balanced.

Enzymes curated in Swiss-Prot (1 proteins, 1 organisms):
- Escherichia coli (strain K12): cybB, Superoxide oxidase CybB (P0ABE5; experimental; PMID:35671795)

Literature: PMID:15613473
